Pathway: AMP biosynthesis via salvage pathway
Organism: Bacillus cereus (strain B4264)

Class: Purine metabolism

Sub-pathway: AMP from ADP
Step 1 of 1: Adenylate kinase, gene adk (BCB4264_A0152), UniProt B7HJ69, EC 2.7.4.3
  AMP + ATP = 2 ADP [RHEA:12973]
  Location: Cytoplasm
  Evidence for the pathway: by sequence model

Sub-pathway: AMP from adenine
Step 1 of 1: Adenine phosphoribosyltransferase, gene apt (BCB4264_A4527), UniProt B7HE42, EC 2.4.2.7
  AMP + diphosphate = 5-phospho-alpha-D-ribose 1-diphosphate + adenine [RHEA:16609]
  Location: Cytoplasm
  Evidence for the pathway: by sequence model
